# Translocon-associated protein subunit beta (gene SSR2, UniProt P43308, HMDBP08010, locus 1q21-q23); also called SSR-beta, Signal sequence receptor subunit beta, TRAP-beta

Organism: Homo sapiens
Location: Endoplasmic reticulum membrane; Single-pass type I membrane protein
General function: Involved in signal sequence binding
Specific function: TRAP proteins are part of a complex whose function is to bind calcium to the ER membrane and thereby regulate the retention of ER resident proteins
Domains: TRAP_beta (PF05753)

## Associated metabolites
Calcium

## Gene Ontology
Component: intrinsic to membrane; endoplasmic reticulum; membrane part; cell part; organelle; membrane-bounded organelle; intracellular membrane-bounded organelle; integral to membrane

## References
PMID 19159218, PMID 14702039, PMID 15489334, PMID 16710414, PMID 12754519, PMID 8286409, PMID 7789174, PMID 18724357